SLC25A20, solute carrier family 25 (carnitine/acylcarnitine translocase), member 20 (Macaca mulatta)

Lipid-related gene in the LIPID MAPS Proteome Database (LMP014847). Gene ID 709029. UniProt F6Q4M5.

Alternate names: solute carrier family 25 (carnitine/acylcarnitine translocase), member 20; mitochondrial carnitine/acylcarnitine carrier protein;
Map Location: chromosome:2
GO process: transport (IEA)
GO component: integral component of membrane (IEA); mitochondrial inner membrane (IEA)
Domains: Mitochondrial carrier domain; Mitochondrial substrate/solute carrier